A compound

[Properties]
Formula: C3H7O5P
Exact mass: 154.0031
Mol weight: 154.06

[Reactions]
Propanoyl-CoA + Orthophosphate <=> this compound + CoA (R00921, EC 2.3.1.222, 2.3.1.8)
2-Oxobutanoate + Orthophosphate + Oxygen <=> this compound + CO2 + Hydrogen peroxide (R00993, EC 1.2.3.-)
ATP + Propanoate <=> ADP + this compound (R01353, EC 2.7.2.1, 2.7.2.15)

[Pathways]
Propanoate metabolism (map00640)
C5-Branched dibasic acid metabolism (map00660)
Metabolic pathways (map01100)

Name of this compound: Propanoyl phosphate
KEGG compound C02876
Also called: Propionyl phosphate

[Cross-references]
PubChem: 5809
ChEBI: 8478
J-GLOBAL: J2.365.532B
